# Calprotectin complex
Type: complex
Organism: Homo sapiens
Identifier: SIGNOR-C293
Members: S100A8, S100A9

Curated causal relations that act on it:
- calcium(2+) (small molecule) up-regulates the activity of Calprotectin complex (complex) by chemical activation.
  Evidence (PMID 16690079; Homo sapiens, phagocyte): S100 proteins comprise the largest family of calcium-binding proteins. Members of this family usually form homo- or heterodimers, which may associate to higher-order oligomers in a calcium-dependent manner. The heterodimers of S100A8 and S100A9 represent the major calcium-binding proteins in phagocytes. Both proteins regulate migration of these cells via modulation of tubulin polymerization.
- S100A8 (Protein S100-A8) is a component of Calprotectin complex (complex).
  Evidence (PMID 9867828): Using the two-hybrid system we analyzed the dimerization of MRP8 (S100A8) and MRP14 (S100A9), two S100 proteins expressed in myeloid cells. It is reported that the MRP8-MRP14 heteromer is the clearly preferred complex in both man and mouse.
- S100A9 (Protein S100-A9) is a component of Calprotectin complex (complex).
  Evidence (PMID 9867828): Using the two-hybrid system we analyzed the dimerization of MRP8 (S100A8) and MRP14 (S100A9), two S100 proteins expressed in myeloid cells. It is reported that the MRP8-MRP14 heteromer is the clearly preferred complex in both man and mouse.